MNXR106254: Mitochondrial Carrier (MC)

Reaction: cis-aconitate [side 1] + isocitrate(3-) [side 2] = cis-aconitate [side 2] + isocitrate(3-) [side 1]
Mass and charge balanced. Transport between compartments.
Compounds:
- cis-aconitate (MNXM1092518; chebi:16383), C6H3O6, charge -3, SMILES O=C([O-])/C=C(/CC(=O)[O-])C(=O)[O-]
- isocitrate(3-) (MNXM89661; chebi:16087), C6H5O7, charge -3, SMILES O=C([O-])CC(C(=O)[O-])C(O)C(=O)[O-]
EC numbers: 2.A.29.7.2

The same reaction in each source database:
- BiGG r2372 (Mitochondrial Carrier (MC)): Isocitrate [cytosol] + Cis-aconitate(3-); (1Z)-prop-1-ene-1,2,3-tricarboxylat [mitochondrion] = Isocitrate [mitochondrion] + Cis-aconitate(3-); (1Z)-prop-1-ene-1,2,3-tricarboxylat [cytosol]
- VMH r2372: Isocitrate [mitochondrion] + cis-aconitate(3-) [cytosol] => Isocitrate [cytosol] + cis-aconitate(3-) [mitochondrion]
